# PTGES2
Organism: Homo sapiens

Complexes listed under this subunit:
ProstaglandinE2_byPTGES2: PTGES2 [CellChatDB, CellPhoneDB]